U2af2: innate immunity interactions
Curated in InnateDB. Organism: Mus musculus.

Eed physically associates with U2af2 (physical association). coimmunoprecipitation, stem cell, embryo, PMID 24457600